The Ion-translocating Microbial Rhodopsin (MR) Family (TC 3.E.1) (part 1 of 2)
============================================================

Transporter Classification Database family. Class 3: Primary Active Transporters; subclass 3.E: Light absorption-driven transporters. Superfamily: Transporter-Opsin-G protein-coupled receptor (TOG) Superfamily. 73 transport systems.

3.E.1.1.1  Bacteriorhodopsin. Proton efflux occurs via a transient linear water-molecule chain in a hydrophobic section of the Brho channel between Asp96 and Asp85 (Freier et al., 2011). Local-global conformational coupling in brho has been proposed as a transport mechanism from crystal structures of the nine states in the bacteriorhodopsin photocycle (Lanyi and Schobert 2004). The protein can be converted into a chloride uptake pump by a single amino acid substitution at position 85. However, halorhodopsin (3.E.1.2.1), which pumps chloride ions (Cl-) into the cell, apparently does not use hydrogen-bonded water molecules for Cl- transport (Muroda et al. 2012). Nango et al. 2016 used time-resolved serial femtosecond crystallography and an x-ray free electron laser to visualize conformational changes in bRho from nanoseconds to milliseconds following photoactivation. An initially twisted retinal chromophore displaces a conserved tryptophan residue of transmembrane helix F on the cytoplasmic side of the protein while dislodging a key water molecule on the extracellular side. The resulting cascade of structural changes throughout the protein shows how motions are choreographed as bRho transports protons uphill against a transmembrane concentration gradient. Nango et al. 2016 have created a 3-d movie of structural changes in the protein showing that an initially twisted retinal chromophore displaces a conserved tryptophan residue of transmembrane helix F on the cytoplasmic side of the protein while dislodging a key water molecule on the extracellular side. Brho has light-independent lipid scramblase activity (Verchère et al. 2017). This activity occurs at a rate >10,000 per trimer per second, comparable to that of other scramblases including bovine rhodopsin and fungal TMEM16 proteins. BR scrambles fluorescent analogues of common phospholipids but does not transport a glycosylated diphosphate isoprenoid lipid. In silico analyses suggested that membrane-exposed polar residues in transmembrane helices 1 and 2 of BR may provide the molecular basis for lipid translocation by coordinating the polar head-groups of transiting phospholipids. Consistent with this possibility, extensive coarse-grained molecular dynamics simulations of a BR trimer in a phospholipid membrane revealed water penetration along transmembrane helix 1 with the cooperation of a polar residue (Y147 in transmembrane helix 5) in the adjacent protomer. These findings suggest that the lipid translocation pathway may lie at or near the interface of the protomers of the BR trimer (Verchère et al. 2017). Retinal isomerization has been observed in the using a femtosecond x-ray laser (Nogly et al. 2018). S-TGA-1, a halobacterium-derived glycolipid, has the highest specificity to bRho, with a nanomolar dissociation constant (Inada et al. 2019). Weinert et al. 2019 recorded the structural changes in bacteriorhodopsin over 200 milliseconds in time. The snapshot from the first 5 milliseconds after photoactivation shows structural changes associated with proton release. From 10 to 15 milliseconds onwards, large additional structural rearrangements, up to 9 Å on the cytoplasmic side. Rotation of leucine-93 and phenylalanine-219 opens a hydrophobic barrier, leading to the formation of a water chain connecting the intracellular aspartic acid-96 with the retinal Schiff base. The formation of this proton wire recharges the membrane pump with a proton for the next cycle (Weinert et al. 2019). The effect of membrane composition on the orientation and activity of bR has been reported (Palanco et al. 2017). Efficient transfer of bRho from native membranes to covalently circularized nanodiscs has been accomplished (Yeh et al. 2018). The oligomeric status of BRho plays a role in the photocycle associated with short-range processes, such as retinal isomerization and deprotonation of the protonated Schiff base at the retinal pocket (Kao et al. 2019). Functional bacteriorhodopsin is efficiently solubilized and delivered to membranes by the chaperonin, GroEL (Deaton et al. 2004). Thirty one unfolded bR states in the presence of the retinal chromophore have been identified during denaturation (Jacobson et al. 2020). A transient protonic capacitor explains the bacteriorhodopsin membrane experiment of Heberle et al. 1994. Thus, after proton release by an integral membrane protein, long-range proton transfer along the membrane surface is faster than proton exchange with the bulk water phase as predicted by the TELP theory (Lee 2023). The head groups and alkyl chains of phospholipids are essential for boundary lipids and greatly influence the biological function of bRho (Umegawa et al. 2023).
Example: Bacteriorhodopsin of Halobacterium salinarum [Archaea]
Substrates: hydron
Protein: bop (P02945) - Bacteriorhodopsin - Halobacterium salinarum (strain ATCC 700922 / JCM 11081 / NRC-1) (Halobacterium halobium) - 7 TMS - Cell membrane / Multi-pass membrane protein
Structures: 1AP9, 1AT9, 1BAC, 1BAD, 1BCT, 1BHA, 1BHB, 1BM1, 1BRD, 1BRR, 1BRX, 1C3W, 1C8R, 1C8S, 1CWQ, 1DZE, 1E0P, 1F4Z, 1F50, 1FBB, 1FBK, 1IW6, 1IW9, 1IXF, 1JV6, 1JV7, 1KG8, 1KG9, 1KGB, 1KME, 1L0M, 1M0K, 1M0L, 1M0M, 1MGY, 1O0A, 1P8H, 1P8I, 1P8U, 1PXR, 1PXS, 1PY6, 1Q5I, 1Q5J, 1QHJ, 1QKO, 1QKP, 1QM8, 1R2N, 1R84, 1S51, 1S52, 1S53, 1S54, 1S8J, 1S8L, 1TN0, 1TN5, 1UCQ, 1VJM, 1X0I, 1X0K, 1X0S, 1XJI, 2AT9, 2BRD, 2I1X, 2I20, 2I21, 2NTU, 2NTW, 2ZFE, 2ZZL, 3COC, 3COD, 3HAN, 3HAO, 3HAP, 3HAQ, 3HAR, 3HAS, 2WJK, 2WJL, 3MBV, 3NS0, 3NSB, 3T45, 3UTV, 3UTW, 3UTX, 3UTY, 3VHZ, 3VI0, 4FPD, 4HWL, 4HYX, 4MD1, 4MD2, 4OV0, 4X31, 4X32, 4XXJ, 5A44, 5A45, 4y9h, 5j7a, 5B34, 5B6V, 5B6W, 5B6X, 5B6Y, 5B6Z, 5BR2, 5BR5, 5H2H, 5H2I, 5H2J, 5H2K, 5H2L, 5H2M, 5H2N, 5H2O, 5H2P, 5VN7, 5VN9, 5ZIL, 5ZIM, 5ZIN, 6G7H, 6G7I, 6G7J, 6G7K, 6G7L, 6GA1, 6GA2, 6GA3, 6GA4, 6GA5, 6GA6, 6GA7, 6GA8, 6GA9, 6GAA, 6GAB, 6GAC, 6GAD, 6GAE, 6GAF, 6GAG, 6GAH, 6GAI, 6RMK, 6RNJ, 6RPH, 6RQO, 6RQP
PMIDs: 12049093, 6327180, 8478333, 6706999, 11016950, 291920, 9541408, 6794028, 9655347, 11829498, 2614846, 2359127, 8676377, 1606953, 1332860, 9296502, 9287223, 9751724, 9632391, 10452895, 10548112, 10467143, 10903866, 10949307, 10949309
Pfam: PF01036

3.E.1.1.2  Archaerhodopsin-2 (aR2) (a retinal protein-carotenoid complex) (Yoshimura and Kouyama, 2007).EuryarchaeotaaR2 of Halorubrum sp. aus-2 (P29563)
Substrates: hydron
Protein: P29563 - Archaerhodopsin-2 - Halobacterium sp. (strain aus-2) - 7 TMS - Cell membrane / Multi-pass membrane protein
Structures: 1VGO, 2EI4, 2Z55, 3WQJ
PMIDs: 1654776
Pfam: PF01036

3.E.1.1.3  "Middle" rhodopsin or bacteriorhodopsin 1 (Brhol); it has 11-cis-retinal and shows intermediate properties between Brho and sensory rhodopsin II (Sudo et al., 2011). Its structure is known to 2.0 Å resolution following crystalization using polymer-bounded lipid nanodiscs (Broecker et al. 2017). It may pump Cl- and Br- into the cell (Kikukawa 2021). See also Ko et al. 2022.
Example: Middle rhodopsin of Haloquadratum walsbyi (G0LFX8) [Euryarchaeota]
Substrates: chloride, bromide, hydron
Protein: bop1 (G0LFX8) - Bacteriorhodopsin-I - Haloquadratum walsbyi (strain DSM 16854 / JCM 12705 / C23) - 7 TMS
Structures: 4WAV, 4qi1
PMIDs: 21701686
Pfam: PF01036

3.E.1.1.4  Archaerhodopsin 3, archaerhodopsin-3, AR3, Aop3, BACR3 of 258 aas and 7 TMSs. It pumps protons in response to light absorption (Saint Clair et al. 2012) and is 86% identical to 3.E.1.1.2. Structures of the archaerhodopsin-3 transporter reveal that disordering of internal water networks underpins receptor sensitization (Bada Juarez et al. 2021). Opsin-based transmembrane voltage sensors (OTVSs) are membrane proteins increasingly used in optogenetic applications to measure voltage changes across cellular membranes (Mei et al. 2021). Khangholi et al. 2021 studied photoactivation of cell-free expressed archaerhodopsin-3 in a model cell membrane and concluded that it functions as a channel with open and closed states and a pore radius of 0.3 nm.
Example: AR3 of Halorubrum sodomense [Archaea]
Protein: aop3 (P96787) - Archaerhodopsin-3 - Halorubrum sodomense - 7 TMS - Cell membrane / Multi-pass membrane protein
Structures: 6GUX, 6GUY, 6GUZ, 6S63, 6S6C

3.E.1.1.5  Bacteriorhodopsin I (HmBRI) of 250 aas and 7 TMSs. The structure is known to 2.5 Å resolution, revealing the usual BRI fold but with several modifications (Shevchenko et al. 2014). Expression in E. coli membranes does not affect the overall structure.
Example: Bacteriorhodopsin I of Haloarcula marismortui
Substrates: hydron
Protein: bop (Q5UXY6) - Bacteriorhodopsin-I - Haloarcula marismortui (strain ATCC 43049 / DSM 3752 / JCM 8966 / VKM B-1809) (Halobacterium marismortui) - 7 TMS - Membrane / Multi-pass membrane protein
Structures: 4PXK

3.E.1.1.6  Sensory rhodopsin (green-light-activated photoreceptor; does not transport ions) (Jung et al., 2003). Has all-trans-retinal when dark adapted, but 11-cis-retinal when light adapted due to reversible interconversion (Sineshchekov et al., 2005). Anabaena sensory rhodopsin, a photochromic sensor that interacts with a soluble 14-kDa cytoplasmic transducer that is encoded on the same operon, interconverts between all-trans-15-anti and 13-cis-15-syn retinal forms depending on the wavelength of illumination, although only the former participates in a photocycle with a signaling M intermediate (Dong et al. 2016). A mutation in the cytoplasmic half-channel of the protein, replacing Asp217 with Glu (D217E), results in the creation of a light-driven, single- photon, inward proton transporter. Dong et al. 2016 presented the 2.3 A structure of dark-adapted D217E ASR, which reveals changes in the water network surrounding Glu217, as well as a shift in the carbon backbone near retinal-binding Lys210, illustrating a possible pathway leading to the protonation of Glu217 in the cytoplasmic half-channel, located 15 A from the Schiff base.
Example: Sensory rhodopsin of Anabaena (Nostoc) sp. PCC7120 [Bacteria]
Substrates: hydron
Protein: Q8YSC4 - ALR3165 - Anabaena sp. (strain PCC 7120) - 7 TMS - Cell membrane / Multi-pass membrane protein
Structures: 1XIO, 2M3G, 4TL3, 5UK6
PMIDs: 11759840, 11724552
Pfam: PF01036

3.E.1.1.7  H+-pumping electrogenic bacteriorhodopsin of 250 aas and 7 TMSs (Kamo et al. 2006). The delta rhodopsin (dR), a microbial light-driven proton-pumping rhodopsin from Haloterrigena turkmenica, was expressed and localized in the vacuolar membrane of Saccharomyces cerevisiae by conjugation with a vacuolar membrane-localized protein. Vacuoles with dR were isolated from S. cerevisiae, and the light-driven proton pumping activity was evaluated based on the pH change outside the vacuoles. A light-induced increase in the intracellular ATP content was observed in yeast harboring vacuoles with dR (Daicho et al. 2024).
Example: Brho of Haloterrigena turkmenica
Substrates: hydron
Protein: bop (O93740) - Bacteriorhodopsin - Haloterrigena sp. (strain arg-4) - 7 TMS - Cell membrane / Multi-pass membrane protein

3.E.1.1.8  Inward H+ pumping xenorhodopsin (bacteriorhodopsin) of 228 aas and 7 TMSs.
Example: Xenorhodopsin of Nanosalina sp. (strain J07AB43)
Substrates: hydron
Protein: G0QG75 - Bacteriorhodopsin - Nanosalina sp. (strain J07AB43) - 7 TMS
Structures: 6EYU

3.E.1.1.9  Rhodopsin, RxR, of 239 aas and 7 TMSs. This rhodopsin is from the thermophilic eubacterium Rubrobacter xylanophilus DSM 9941(T) and was isolated from thermally polluted water. Although R. xylanophilus rhodopsin (RxR) is from an Actinobacterium, it is located between eukaryotic and archaeal rhodopsins in the phylogenetic tree (Kanehara et al. 2017). E. coli cells expressing RxR showed a light-induced decrease in environmental pH and inhibition by a protonophore, indicating that it works as a light-driven outward proton pump. Purified RxR has an absorption maximum at 541 nm and binds all-trans retinal. The pKa values for the protonated retinal Schiff base and its counterion were 10.7 and 1.3, respectively. Of note, RxR showed an extremely high thermal stability in comparison with other proton pumping rhodopsins such as thermophilic rhodopsin TR (by 16-times) and bacteriorhodopsin from Halobacterium salinarum (HsBR, by 4-times) (Kanehara et al. 2017). Hayashi et al. 2020 showed how RxR realizes its exceptionally high stability while retaining its original proton pumping function. Biochemical synthesis of membrane-spanning lipids is one adaptation that organisms such as thermophilic archaea have evolved to prevent membrane leakiness (Kim et al. 2019).
Example: Rhodoopsin of Rubrobacter xylanophilus
Substrates: hydron
Protein: Q1AUE6 - Rhodopsin - Rubrobacter xylanophilus (strain DSM 9941 / NBRC 16129) - 7 TMS
Structures: 6KFQ

3.E.1.1.10  Schizorhodopsin of 202 aas and 7 TMSs. The crystal structure reveals the mechanism of inward proton pumping (Higuchi et al. 2021). Schizorhodopsins (SzRs), a new rhodopsin family identified in Asgard archaea, are phylogenetically located at an intermediate position between type-1 microbial rhodopsins and heliorhodopsins. SzRs work as light-driven inward H+ pumps (Higuchi et al. 2021). Strongly hydrogen-bonded Schiff base and adjoining polyene twisting in the retinal chromophore of schizorhodopsins has been observed (Shionoya et al. 2021).
Example: Szr of Candidatus Lokiarchaeota archaeon
Substrates: hydron
Protein: QBQ84358.1 - schizorhodopsin - Candidatus Lokiarchaeota archaeon - 7 TMS

3.E.1.1.11  Mastigocladopsis repens rhodopsin chloride pump (inward pumping). The 3-d structure is known to 3.3 Å resolution (Besaw et al. 2020). It may transport both Cl- and Br- (Kikukawa 2021).
Example: Rhodopsin chloried pump of Mastigocladopsis repens
Substrates: chloride, bromide
Protein: 6XL3_A - A Chain A, Mastigocladopsis repens rhodopsin chloride pump - Mastigocladopsis repens - 7 TMS

3.E.1.1.13  Xenorhodopsinof 229 aas and 7 TMSs. The structures have been determined for all intermediates of the photocycle; 7ZNB, C, D, E, G, H and I, all A - C. Thus, a comprehensive function-structure study of the light-driven bacterial inward proton pump, xenorhodopsin from Bacillus coahuilensis, in all major proton-conducting states was carried out (Kovalev et al. 2023). The structures revealed that proton translocation is based on proton wires regulated by internal gates. The wires serve as both selectivity filters and the translocation pathways for protons. The cumulative results suggest a general concept of proton translocation. Kovalev et al. 2023 demonstrated the use of serial time-resolved crystallography at a synchrotron source with sub-millisecond resolution for rhodopsin studies, opening the door for principally new applications.
Example: Xenorhodopsin of Bacillus coahuilensis
Substrates: hydron
Protein: 7ZNB_A - A Chain A, xenorhodopsin - Bacillus coahuilensis - 7 TMS

3.E.1.1.14  Synechocystis halorhodopsin of 234 aas and 7 TMSs. The 3-D structure is known (Astashkin et al. 2022). MRs can pump various monovalent ions like Na+, K+, Cl-, I-, and NO3-. The only characterized MR proposed to pump sulfate in addition to halides belongs to the cyanobacterium Synechocystis sp. PCC 7509 and is named Synechocystis halorhodopsin (SyHR). Astashkin et al. 2022 presented the crystal structure of SyHR in the ground state, the structure of its sulfate-bound form as well as two photoreaction intermediates, the K and O states. The data reveal the molecular origin of the unique properties of the protein (exceptionally strong chloride binding and proposed pumping of divalent anions) and sheds light on the mechanism of anion release and uptake in cyanobacterial halorhodopsins. The unique properties of SyHR highlight its potential as an optogenetics tool and may help engineer different types of anion pumps with applications in optogenetics (Astashkin et al. 2022).
Example: SyHR of Synechocystis sp. PCC 7509
Substrates: fluoride, chloride, bromide, iodide, halide salt, sulfate
Protein: 7ZOY_A - A Chain A, Synechocystis halorhodopsin - Synechocystis sp. PCC 7509 - 7 TMS

3.E.1.1.15  Schizorhodopsin 4 of 110 aas and 7 TMSs. The protein pumps H+ into the cytoplasm of the cell. Cis-trans reisomerization preceding reprotonation of the retinal chromophore Is common to the schizorhodopsin family. A simple and rational mechanism for inward proton pumping has been proosed (Urui et al. 2024), and the 3-D structure is known (Higuchi et al. 2021).
Example: Schizorhodopsin 4 of an Asgard group archaeon
Substrates: hydron
Protein: 7E4G_A - A Chain A, schizorhodopsin 4 - Asgard group archaeon - 7 TMS

3.E.1.1.16  Microbial (bacterial) rhodopsin, Bop2, of 246 aas and 7 TMSs. It has no proton-pumping activity but is potentially capable of functioning as a sensory SRII-like protein. The chromophore contains 36.5% all-trans-, 7.6% 11-cis- and 56.4% 13-cis-retinal in the dark and 30.1% 11-cis- and 47.7% 13-cis-retinal upon illumination with >460 nm light (Sudo et al. 2011). Haloquadratum walsbyi (Hw) survives at high MgCl2 concentrations, with a total of three MRhos identified, including (1) a high-acid-tolerance light-driven proton outward pump, HwBR, (2) a chloride-insensitive chloride pump, HwHR, and (3) HwMR, the sole magnesium-sensitive MRho among all tested MRho proteins from Haloarchaea. D84 is one of the key residues mediating such magnesium ion association in HwMR. Sequence analysis and molecular modeling suggested HwMR to have an extra H8 helix in the cytosolic region like those in signal-transduction-type MRho of deltarhodopsin-3 (dR-3) and Anabaena sensory rhodopsin (ASR) (Ko et al. 2022).
Example: Bop2 of Haloquadratum walsbyi
Protein: bop2 (Q18DH5) - Bacteriorhodopsin-II-like protein - Haloquadratum walsbyi (strain DSM 16790 / HBSQ001) - 7 TMS - Cell membrane / Multi-pass membrane protein

3.E.1.1.17  Cyanorhodopsin, CyR, of 254 aas and 7 TMSs. These proteins are found in non-marine cyanobacterial strains. They catalyze light-driven outward H+ pumping (Hasegawa et al. 2020).
Example: CyR of Calothrix sp. NIES-2098
Substrates: hydron
Protein: 6LM0_A - A Chain A, Rhodopsin - Calothrix sp. NIES-2098 - 7 TMS

3.E.1.1.18  Glycylhalorhodopsin is an anion pumping microbial rhodopsin. It is 260 aas long with 7 TMSs. It takes up anions including chloride and sulfate. The function of many microbial rhodopsins is determined by three residues in the third transmembrane helix called motif residues. Ishizuka et al. 2024 reported a group of microbial rhodopsins with a novel Thr–Thr–Gly (TTG) motif. They function as light-driven inward anion pumps similar to halorhodopsins. Based on the characteristic glycine residue in their motif and light-driven anion-pumping function, these rhodopsins are called glycylhalorhodopsins (GHRs). X-ray crystallographic analysis found large cavities on the cytoplasmic side of these proteins, which are produced by the small side-chain volume of the glycine residue in the motif. The opened structure of GHR on the cytoplasmic side is related to the anion releasing process to the cytoplasm during the photoreaction compared to canonical halorhodopsin from Natronomonas pharaonis (NpHR) (Ishizuka et al. 2024).
Example: GHR of Sphingomonas lenta
Substrates: chloride, sulfate
Protein: WP_176473163.1 - bacteriorhodopsin - Sphingomonas lenta - 7 TMS

3.E.1.1.19  Glycylhalorhodopsins (GHR) of Salinarimonas soli of 263 aas and 7 TMSs (Ishizuka et al. 2024). See 3.E.1.1.18 for details. This system transports anions including chloride and sulfate in the inward direction. X-ray crystallographic analysis found large cavities on the cytoplasmic side, which are produced by the small side-chain volume of the glycine residue in the TTG motif in TMS3. The opened structure of GHR on the cytoplasmic side is probably related to the anion releasing process to the cytoplasm during the photoreaction compared to canonical halorhodopsin from Natronomonas pharaonis (NpHR). GHR also transports SO42- and the extracellular glutamate residue plays an essential role in extracellular SO42- uptake. Thus, Ishizuka et al. 2024 have identified a TTG motif-contained in microbial rhodopsins that may relate to an anion-releasing mechanism.
Example: GHR of Salinarimonas soli
Substrates: chloride, sulfate
Protein: WP_149817501 - WP_149817501.1 bacteriorhodopsin - Salinarimonas soli - 7 TMS

3.E.1.1.20  A light-driven Li+/Na+-pumping rhodopsin with a DTG motifhas been characterized. It is of 250 aas and has 7 TMSs. The MpR E33Q mutant transported H+ in place of Li+/Na+, suggesting that Glu33 is a Li+/Na+ binding site on the cytoplasmic side. Gly93 in MpR was replaced by Asp to convert it from the Li+/Na+ pump to an H+ pump (Cho et al. 2021).
Example: Rhodopsin of Methylorubrum populi
Substrates: lithium(1+), sodium(1+), hydron
Protein: QDI83736.1 - rhodopsin - Methylorubrum populi - 7 TMS

3.E.1.2.1  Halorhodopsin Cl- uptake pump; homologous to bacteriorhodopsin (3.E.1.1.1) which can be converted from a proton pump with outwardly directed polarity into a chloride pump with inwardly directed polarity via a single amino acid substitution at position 85. Cl- transport does not depend on water hydrogen bonded to the chromophore as in the case of bacteriorhodopsin (Muroda et al. 2012). However, inter-helical hydrogen bonds, mediated by a key arginine residue, largely govern the dynamics of the protein and water groups coordinating the chloride ion (Jardón-Valadez et al. 2014). Helices E and F probably move considerable during chloride binding and ion transport (Schreiner et al. 2016).
Example: Halorhodopsin of Halobacterium salinarum [Archaea]
Substrates: chloride
Protein: hop (P16102) - Halorhodopsin - Halobacterium salinarum (strain ATCC 29341 / DSM 671 / R1) - 7 TMS - Cell membrane / Multi-pass membrane protein
Structures: 1E12, 2JAF, 2JAG, 5ahy
PMIDs: 15981336, 11016950, 10827943
Pfam: PF01036

3.E.1.2.2  Chloride-pumping halorhodopsin (a trimer with the carotenoid, bacterioruberin, binding to crevices between adjacent protein subunits in the trimeric assembly; Sasaki et al., 2012). Structure known to 2.0 Å resolution (Kouyama et al., 2010) (PDB# 3A7K)). In addition to Cl-, it pumps Br-, I- and NO3- (Kikukawa 2021). Helix movement is required to create the Cl- entrance path on the extracellular surface of the protein and is crucial for the Cl- uptake process (Zhang et al. 2024).
Example: Halorhodopsin of Natronomonas pharaonis (P15647) [Archaea]
Substrates: chloride, bromide, iodide, nitric acid
Protein: hop (P15647) - Halorhodopsin - Natronomonas pharaonis (Natronobacterium pharaonis) - 7 TMS - Cell membrane / Multi-pass membrane protein
Structures: 3QBG, 3QBI, 3QBK, 3QBL, 3VVK, 3a7k
PMIDs: 2104837, 8204571
Pfam: PF01036

3.E.1.3.1  Sensory rhodopsin I Archaea Sensory rhodopsin I of Halobacterium salinarum
Substrates: hydron
Protein: sopI (P25964) - Sensory rhodopsin-1 - Halobacterium salinarum (strain ATCC 29341 / DSM 671 / R1) - 7 TMS - Cell membrane / Multi-pass membrane protein
Structures: 1SR1
PMIDs: 2591367, 1465418, 11016950, 2036407, 9153084
Pfam: PF01036

3.E.1.3.2  Sensory rhodopsin II or photoreceptor phoborhodopsin (ppR). The 3-d structure has been solved by NMR (Gautier and Nietlispach 2012). The dynamics of light induced conformational changes have been studied (Taniguchi et al. 2007).
Example: Sensory rhodopsin II (phoborhodopsin) of Halobacterium salinarum [Archaea]
Substrates: hydron
Protein: sop2 (P71411) - Sensory rhodopsin-2 - Halobacterium salinarum (strain ATCC 700922 / JCM 11081 / NRC-1) (Halobacterium halobium) - 7 TMS - Cell membrane / Multi-pass membrane protein
PMIDs: 8710852, 11016950
Pfam: PF01036

3.E.1.3.3  Sensory rhodopsin II, SR2 (Sop2; ppR), also called Pharaonis phoborhodopsin. The NMR solution structure of the detergent solubilized protein is in good agreement with the x-ray structure (Gautier et al. 2010). The onformational dynamics of Sensory Rhodopsin II in nanolipoprotein and styrene-maleic acid lipid particles has been studied (Mosslehy et al. 2019). The retinal configuration of ppR intermediates have been studied (Makino et al. 2018).
Example: SRII of Natronomonas (Natronobacterium) pharaonis (P42196) [Archaea]
Substrates: hydron
Protein: sop2 (P42196) - Sensory rhodopsin-2 - Natronomonas pharaonis (Natronobacterium pharaonis) - 7 TMS - Cell membrane / Multi-pass membrane protein
Structures: 1GU8, 1GUE, 1H2S, 1H68, 1JGJ, 2F93, 2F95, 3QAP, 3QDC, 4GYC, 2ksy, 5JJE, 5JJF, 5JJJ, 5JJN

3.E.1.3.4  Sensory rhodopsin III, SRIII, of 232 aas and 7 TMSs (Fu et al. 2010).
Example: SRIII of Haloarcula marismortui
Substrates: hydron
Protein: xop2 (Q5V4H7) - Sensory rhodopsin III - Haloarcula marismortui (strain ATCC 43049 / DSM 3752 / JCM 8966 / VKM B-1809) (Halobacterium marismortui) - 7 TMS - Membrane / Multi-pass membrane protein

3.E.1.3.5  Phoborhodopsin (sensory rhodopsin II) of 249 aas and 7 TMSs. The photochemistry and proton transport have been reviewed (Kamo et al. 2001) and the crystal structure is known (Kandori and Kamo 2002). Rhodopsins have been reviewed (Kandori 2020).
Example: Phoborhodopsin of Halorubrum chaoviator
Protein: Q8U4S8 - Phoborhodopsin - Halorubrum chaoviator (strain DSM 11365 / JCM 9573 / AUS-1) - 7 TMS

3.E.1.4.1  Heat shock protein HSP30 Yeast HSP30 of Saccharomyces cerevisiae
Protein: HSP30 (P25619) - 30 kDa heat shock protein - Saccharomyces cerevisiae (strain ATCC 204508 / S288c) (Baker's yeast) - 7 TMS - Membrane / Multi-pass membrane protein
PMIDs: 8319300, 1574125, 11875433, 14562106, 12872131, 16847258, 17563356, 18407956
Pfam: PF01036

3.E.1.4.2  Retinal binding protein, Neurospora Opsin-1, NOP-1 (Bieszke et al. 1999; Bieszke et al. 2007).
Example: NOP-1 of Neurospora crassa [Fungi]
Substrates: hydron
Protein: nop-1 (Q9UW81) - Opsin-1 - Neurospora crassa (strain ATCC 24698 / 74-OR23-1A / CBS 708.71 / DSM 1257 / FGSC 987) - 6 TMS - Membrane / Multi-pass membrane protein
PMIDs: 10393943, 12712197, 10571987, 11435422, 12403457
Pfam: PF01036

3.E.1.4.3  H+ pumping rhodopsin (opsin; Ops), of 313 aas and 7 TMSs (Idnurm and Howlett 2001; Waschuk et al., 2005). Its 3-d strcuture has been solved, and it resembles archaeal rhodopsins more than bacterial rhodopsins (Zabelskii et al. 2021).
Example: Rhodopsin of Leptosphaeria maculans (AAG01180) [Fungi]
Substrates: hydron
Protein: Q9HGT7 - Rhodopsin - Leptosphaeria maculans (Blackleg fungus) - 7 TMS - Membrane / Multi-pass membrane protein
PMIDs: 11341726
Pfam: PF01036

3.E.1.4.4  Acetaularia rhodopsin I, ARI or c102333 of 246 aas. It exhibits outward H+ pumping activity, and D89 and D100 are essential for pumping activity (Lee et al. 2015). Blue-light causes a shunt of the photocycle under H+ reuptake from the extracellular side (Tsunoda et al. 2006). Similarities and differences of AR with BR have been revealed by detailed electrophysiological studies, revealing among other things, the voltage dependencies of the pump (Tsunoda et al. 2006).
Example: c102333 of Acetabularia acetabulum (Q1AJZ3) [Plants (Chlorophyta)]
Substrates: hydron
Protein: Q1AJZ3 - Rhodopsin - Acetabularia acetabulum (Mermaid's wine glass) - 8 TMS
Pfam: PF01036

3.E.1.4.5  Opsin 1, Bacteriorhodopsin-like protein
Example: Opsin 1 of Guillardia theta (Q2QCJ4) [Cryptophyta]
Substrates: hydron
Protein: Q2QCJ4 - Opsin 1 - Guillardia theta - 7 TMS
PMIDs: 16150961
Pfam: PF01036

3.E.1.4.6  Possible chaperone membrane protein related to Hsp30, Mrh1 (320 aas; 33% identical to Hsp30p). This protein and its two paralogues, Hsp30 and YR02, are induced by heat shock and are present primarily in the plasma membrane (Wu et al. 2000). It plays a role in acetic acid tolerance and may be an acetic acid exporter (Takabatake et al. 2015).
Example: Mrh1p of Saccharomyces cerevisiae (Q12117) [Fungi]
Substrates: acetic acid
Protein: MRH1 (Q12117) - Protein MRH1 - Saccharomyces cerevisiae (strain ATCC 204508 / S288c) (Baker's yeast) - 7 TMS - Cell membrane / Multi-pass membrane protein
PMIDs: 9169867, 10675524, 11875433, 12469340, 14562095, 14562106, 12872131, 14576278, 15665377, 16847258, 17330950, 17761666, 17287358, 17563356, 18407956
Pfam: PF01036

3.E.1.4.7  Cyanorhodopsin of 334 aas and 7 TMSs, Ops1 (Frassanito et al. 2010).
Example: Cyanorhodopsin of Cyanophora paradoxa [Algae (Glycophyta)]
Substrates: hydron
Protein: C8CHH8 - Opsin - Cyanophora paradoxa - 7 TMS

3.E.1.4.8  Yro2 of 344 aas and 7 TMSs. Plays a role in acetic acid tolereance and is induced by acetic acid stress and by entry into the stationary phase. It is 72% identical to Mrh1 (TC# 3.E.1.4.6) which is also believed to be involved in the acetic acid stress response (Takabatake et al. 2015).
Example: Yro2 of Saccharomyces cerevisiae
Substrates: acetic acid
Protein: YRO2 (P38079) - Protein YRO2 - Saccharomyces cerevisiae (strain ATCC 204508 / S288c) (Baker's yeast) - 7 TMS - Membrane / Multi-pass membrane protein

3.E.1.4.9  Pentachlorophenone-induced protein, FDD123 Fungi FDD123 of Coriolus versicolor
Protein: FDD123 (O74631) - Protein FDD123 - Trametes versicolor (White-rot fungus) (Coriolus versicolor) - 7 TMS - Membrane / Multi-pass membrane protein
PMIDs: 9256254
Pfam: PF01036

3.E.1.4.10  
Substrates: calcium(2+), sodium(1+), potassium(1+), hydron

3.E.1.5.1  Bacterio-rhodopsin/guanylyl cyclase 1 fusion protein of 626 aas; light-activated enzyme, RhCG, Gc1 or Cyc1Op. The central bacteriorhodopsin domain with 7 TMSs is linked via an additional TMS to the C-terminal adenylate/guanylate cyclase catalytic domain. CyclOp enables precise and rapid optogenetic manipulation of cGMP levels in cells and animals (Gao et al. 2015).
Example: Gc1 of Blastocladiella emersonii (Aquatic fungus)
Substrates: hydron
Protein: AIC07007 - AIC07007.1 bacterio-rhodopsin/guanylyl cyclase 1 fusion protein - Blastocladiella emersonii - 7 TMS

3.E.1.5.2  Learning/memory process protein of 704 aas and 7 N-terminal TMSs as the rhodopsin (Rh) domain with a C-terminal cyclic nucleotide phosphodiesterase (PDE) domain. The Rh-PDE enzyme light-dependently decreases the concentrations of cyclic nucleotides such as cGMP and cAMP. Photoexcitation of purified full-length Rh-PDE yields an "M" intermediate with a deprotonated Schiff base; its recovery is much faster than that of the enzyme domain (Watari et al. 2019). Mechanistic insights into rhodopsin-mediated, light-dependent regulation of second-messenger levels have thus been revealed (Watari et al. 2019).
Example: Rh-PDE fusion protein of Salpingoeca rosetta
Protein: EGD79054.1 - learning/memory process protein - Salpingoeca rosetta - 5 TMS

3.E.1.5.3  Rhodopsin-containing uncharacterized protein of 2205 aas with the rhodopsin domain at the N-terminus with 7 or 8 TMSs. Additional TMSs may exist in the remainder of the protein. It may be a light inhibited guanlyate cyclase (Tian et al. 2022). The guanylate cyclase domain may be within residues 1120 and 1350.
Example: UP of Volvox reticuliferus
Protein: GIM07801.1 - hypothetical protein Vretimale_11876 - Volvox reticuliferus - 7 TMS

3.E.1.6.1  Green-light-absorbing H+ pumping proteorhopdopsin of 249 aas and 8 TMSs. It exhibits variable vectorality: H+ is pumped out at basic pH but not at acidic pH; see Friedrich et al., 2002). It presents a fast proton release and an alkaliphilic photocycle, consistent with its marine origin and the near-surface environment where this bacterium was collected. This proteorhodopsin has been used to measure membrane potentials and electrical spiking in E. coli (Kralj et al., 2011; Ward et al., 2011). 3-d structures of three proteorhodopsins show that they can exist as pentamers or hexamers, depending on the protein (Ran et al. 2013). Protonation states of several carboxylic acids, the boundaries and distortions of transmembrane α-helices, and secondary structural elements in the loops have been identified (Shi et al. 2009). Proteorhodopsin molecules incorporated into mesostructured silica films exhibit native-like function, as well as enhanced thermal stability compared to surfactant or lipid environments (Jahnke et al. 2018).
Example: Green-light-absorbing proteorhodopsin from an uncultured γ-proteobacterium EOAC 31A08 [Proteobacteria]
Substrates: hydron
Protein: Q9F7P4 - Green-light absorbing proteorhodopsin - Gamma-proteobacterium EBAC31A08 - 8 TMS - Cell membrane / Multi-pass membrane protein
Structures: 2L6X, 5ABB
PMIDs: 10988064, 11943070, 11969395, 12547799, 12821661, 12206764, 12719254, 12767242, 11459054, 12682005
Pfam: PF01036